Ligand: cyamemazine
Type: synthetic organic

Targets:
1. 5-HT1A receptor [HTR1A] (antagonist; pKi 6.3; human; PMID 12527336)
2. 5-HT2A receptor [HTR2A] (antagonist; pKi 8.8; human; PMID 12527336)
3. 5-HT2C receptor [HTR2C] (antagonist; pKi 7.9; human; PMID 12527336)
4. 5-HT7 receptor [HTR7] (antagonist; pKi 7.2; human; PMID 12527336)